One subsystem of iE2348C_1286, a genome-scale metabolic model of Escherichia coli O127:H6 str. E2348/69: 320 reactions and 222 genes (part 2 of 3).

109. Choline transport via ABC system (periplasm)
   ATP [cytosol] + Choline [periplasm] + H2O [cytosol] -> ADP [cytosol] + Choline [cytosol] + H+ [cytosol] + Phosphate [cytosol]
   Genes: E2348C_RS12175 and E2348C_RS12180 and E2348C_RS12185 and E2348C_RS12190
   Rhea 38715, 38718; MetaNetX MNXR96691

110. Fructose transport via PEP:Pyr PTS (f6p generating) (periplasm)
   D-Fructose [periplasm] + Phosphoenolpyruvate [cytosol] -> D-Fructose 6-phosphate [cytosol] + Pyruvate [cytosol]
   Genes: E2348C_RS10370 and E2348C_RS10375 and E2348C_RS10380 and E2348C_RS13965 and E2348C_RS13970
   MetaNetX MNXR99662

111. Fumarate transport via proton symport (2 H) (periplasm)
   Fumarate [periplasm] + 2 H+ [periplasm] -> Fumarate [cytosol] + 2 H+ [cytosol]
   Genes: E2348C_RS20235
   Rhea 29332, 29334; MetaNetX MNXR99711

112. Sn-glycerol-3-phosphoethanolamine transport via ABC system (periplasm)
   ATP [cytosol] + Sn-Glycero-3-phosphoethanolamine [periplasm] + H2O [cytosol] -> ADP [cytosol] + Sn-Glycero-3-phosphoethanolamine [cytosol] + H+ [cytosol] + Phosphate [cytosol]
   Genes: E2348C_RS19810 and E2348C_RS19815 and ugpC [E2348C_RS19800] and E2348C_RS19805
   MetaNetX MNXR99883

113. Enterochelin transport (secretion)
   Enterochelin [cytosol] + H+ [periplasm] -> Enterochelin [periplasm] + H+ [cytosol]
   Genes: E2348C_RS02595
   Rhea 29435, 29438; MetaNetX MNXR99550

114. Sn-glycerol-3-phosphocholine transport via ABC system (periplasm)
   ATP [cytosol] + Sn-Glycero-3-phosphocholine [periplasm] + H2O [cytosol] -> ADP [cytosol] + Sn-Glycero-3-phosphocholine [cytosol] + H+ [cytosol] + Phosphate [cytosol]
   Genes: E2348C_RS19810 and E2348C_RS19815 and ugpC [E2348C_RS19800] and E2348C_RS19805
   MetaNetX MNXR99873

115. Sn-glycerol-3-phosphoglycerol transport via ABC system (periplasm)
   ATP [cytosol] + Glycerophosphoglycerol [periplasm] + H2O [cytosol] -> ADP [cytosol] + Glycerophosphoglycerol [cytosol] + H+ [cytosol] + Phosphate [cytosol]
   Genes: E2348C_RS19810 and E2348C_RS19815 and ugpC [E2348C_RS19800] and E2348C_RS19805
   MetaNetX MNXR99885

116. Sn-glycerol-3-phosphoethanolamine transport via ABC system (periplasm)
   ATP [cytosol] + Sn-Glycero-3-phospho-1-inositol [periplasm] + H2O [cytosol] -> ADP [cytosol] + Sn-Glycero-3-phospho-1-inositol [cytosol] + H+ [cytosol] + Phosphate [cytosol]
   Genes: E2348C_RS19810 and E2348C_RS19815 and ugpC [E2348C_RS19800] and E2348C_RS19805
   MetaNetX MNXR99887

117. L-fucose transport via proton symport (periplasm)
   L-Fucose [periplasm] + H+ [periplasm] <-> L-Fucose [cytosol] + H+ [cytosol]
   Genes: E2348C_RS16455
   MetaNetX MNXR99703

118. D-fructose transport via PEP:Pyr PTS (periplasm)
   D-Fructose [periplasm] + Phosphoenolpyruvate [cytosol] -> D-Fructose 1-phosphate [cytosol] + Pyruvate [cytosol]
   Genes: E2348C_RS12385 and E2348C_RS12395 and E2348C_RS13965 and E2348C_RS13970
   MetaNetX MNXR99661

119. Fumarate transport via proton symport (3 H) (periplasm)
   Fumarate [periplasm] + 3 H+ [periplasm] -> Fumarate [cytosol] + 3 H+ [cytosol]
   Genes: E2348C_RS24035 or E2348C_RS23945 or E2348C_RS02740
   MetaNetX MNXR99712

120. Sn-glycerol-3-phosphoserine transport via ABC system (periplasm)
   ATP [cytosol] + Glycerophosphoserine [periplasm] + H2O [cytosol] -> ADP [cytosol] + Glycerophosphoserine [cytosol] + H+ [cytosol] + Phosphate [cytosol]
   Genes: E2348C_RS19810 and E2348C_RS19815 and ugpC [E2348C_RS19800] and E2348C_RS19805
   MetaNetX MNXR99892

121. D-glucosamine transport via PEP:Pyr PTS (periplasm)
   D-Glucosamine [periplasm] + Phosphoenolpyruvate [cytosol] -> D-Glucosamine 6-phosphate [cytosol] + Pyruvate [cytosol]
   Genes: E2348C_RS10370 and E2348C_RS10375 and E2348C_RS10380 and E2348C_RS13965 and E2348C_RS13970
   MetaNetX MNXR100034

122. D-glucose transport in via proton symport (periplasm)
   D-Glucose [periplasm] + H+ [periplasm] -> D-Glucose [cytosol] + H+ [cytosol]
   Genes: E2348C_RS17135
   MetaNetX MNXR100238

123. Glycolate transport via sodium symport (periplasm)
   Glycolate [periplasm] + Sodium [periplasm] -> Glycolate [cytosol] + Sodium [cytosol]
   Genes: E2348C_RS23630
   MetaNetX MNXR100335

124. Glycolate transport via proton symport, reversible (periplasm)
   Glycolate [periplasm] + H+ [periplasm] <-> Glycolate [cytosol] + H+ [cytosol]
   Genes: E2348C_RS17470
   Rhea 29414, 29413; MetaNetX MNXR100334

125. Glycine transport in via proton symport (periplasm)
   Glycine [periplasm] + H+ [periplasm] -> Glycine [cytosol] + H+ [cytosol]
   Genes: E2348C_RS24435
   Rhea 28901, 28902; MetaNetX MNXR100368

126. Glycine transport in via proton symport (periplasm)
   Glycine [periplasm] + H+ [periplasm] <-> Glycine [cytosol] + H+ [cytosol]
   Rhea 28901, 28902; MetaNetX MNXR100368

127. D-glucarate transport via proton symport, reversible (periplasm)
   D-Glucarate [periplasm] + H+ [periplasm] <-> D-Glucarate [cytosol] + H+ [cytosol]
   Genes: E2348C_RS18315 or E2348C_RS16390
   MetaNetX MNXR100221

128. D-glucuronate transport via proton symport, reversible (periplasm)
   D-Glucuronate [periplasm] + H+ [periplasm] <-> D-Glucuronate [cytosol] + H+ [cytosol]
   Genes: E2348C_RS22645 or E2348C_RS18175
   Rhea 28956, 28958; MetaNetX MNXR100234

129. Glycine transport in via sodium symport (periplasm)
   Glycine [periplasm] + Sodium [periplasm] -> Glycine [cytosol] + Sodium [cytosol]
   Genes: E2348C_RS00040
   MetaNetX MNXR100351

130. L-glutamate transport via proton symport, reversible (periplasm)
   L-Glutamate [periplasm] + H+ [periplasm] <-> L-Glutamate [cytosol] + H+ [cytosol]
   Genes: E2348C_RS23680
   MetaNetX MNXR100300

131. 4-aminobutyrate/glutamate antiport (periplasm)
   4-Aminobutanoate [cytosol] + L-Glutamate [periplasm] <-> 4-Aminobutanoate [periplasm] + L-Glutamate [cytosol]
   Genes: E2348C_RS08660
   Rhea 28919, 28920; MetaNetX MNXR100276

132. 4-aminobutyrate transport in via proton symport (periplasm)
   4-Aminobutanoate [periplasm] + H+ [periplasm] -> 4-Aminobutanoate [cytosol] + H+ [cytosol]
   Genes: E2348C_RS15680
   Rhea 28916, 28917; MetaNetX MNXR94994

133. D-glucose transport via ABC system (periplasm), EC 3.6.3.17
   ATP [cytosol] + D-Glucose [periplasm] + H2O [cytosol] -> ADP [cytosol] + D-Glucose [cytosol] + H+ [cytosol] + Phosphate [cytosol]
   Genes: E2348C_RS12280 and E2348C_RS12285 and E2348C_RS12275
   MetaNetX MNXR100236

134. Sn-Glycerol 3-phosphate transport via ABC system (periplasm), EC 3.6.3.20
   ATP [cytosol] + Glycerol 3-phosphate [periplasm] + H2O [cytosol] -> ADP [cytosol] + Glycerol 3-phosphate [cytosol] + H+ [cytosol] + Phosphate [cytosol]
   Genes: E2348C_RS19810 and E2348C_RS19815 and ugpC [E2348C_RS19800] and E2348C_RS19805
   Rhea 21669, 21670; MetaNetX MNXR100320

135. Glycerol transport via channel (periplasm)
   Glycerol [cytosol] <-> Glycerol [periplasm]
   Genes: E2348C_RS22730 (can also be spontaneous)
   Rhea 29676, 29678; MetaNetX MNXR100343

136. L-glutamate transport via ABC system (periplasm), EC 3.6.3.21
   ATP [cytosol] + L-Glutamate [periplasm] + H2O [cytosol] -> ADP [cytosol] + L-Glutamate [cytosol] + H+ [cytosol] + Phosphate [cytosol]
   Genes: E2348C_RS02880 and E2348C_RS02875 and E2348C_RS02870 and artP [E2348C_RS02865]
   Rhea 29038, 29035; MetaNetX MNXR100299

137. D-glycerate transport via proton symport, reversible (periplasm)
   (R)-Glycerate [periplasm] + H+ [periplasm] <-> (R)-Glycerate [cytosol] + H+ [cytosol]
   Genes: E2348C_RS16390 or E2348C_RS18315
   MetaNetX MNXR100322

138. Glycine betaine transport via ABC system (periplasm)
   ATP [cytosol] + Glycine betaine [periplasm] + H2O [cytosol] -> ADP [cytosol] + Glycine betaine [cytosol] + H+ [cytosol] + Phosphate [cytosol]
   Genes: E2348C_RS12175 and E2348C_RS12180 and E2348C_RS12185 and E2348C_RS12190
   Rhea 32784, 32785; MetaNetX MNXR100314

139. D-Glucosamine 6-phosphate transport via phosphate antiport (periplasm)
   D-Glucosamine 6-phosphate [periplasm] + 2 Phosphate [cytosol] -> D-Glucosamine 6-phosphate [cytosol] + 2 Phosphate [periplasm]
   Genes: E2348C_RS21335
   MetaNetX MNXR100032

140. D-gluconate transport via proton symport, reversible (periplasm)
   D-Gluconate [periplasm] + H+ [periplasm] <-> D-Gluconate [cytosol] + H+ [cytosol]
   Genes: E2348C_RS19750 or E2348C_RS19645
   Rhea 28834, 28831; MetaNetX MNXR100209

141. Glycine betaine transport via proton symport (periplasm)
   Glycine betaine [periplasm] + H+ [periplasm] -> Glycine betaine [cytosol] + H+ [cytosol]
   Genes: E2348C_RS23880
   MetaNetX MNXR100315

142. Glucose-6-phosphate transport via phosphate antiport (periplasm)
   D-Glucose 6-phosphate [periplasm] + 2 Phosphate [cytosol] -> D-Glucose 6-phosphate [cytosol] + 2 Phosphate [periplasm]
   Genes: E2348C_RS21335
   MetaNetX MNXR99913

143. Glycerol-3-phosphate : phosphate antiporter (periplasm)
   Glycerol 3-phosphate [periplasm] + Phosphate [cytosol] -> Glycerol 3-phosphate [cytosol] + Phosphate [periplasm]
   Genes: E2348C_RS12780
   Rhea 29016, 29015; MetaNetX MNXR100321

144. Sn-Glycerol 2-phosphate transport via ABC system (periplasm)
   ATP [cytosol] + Glycerol 2-phosphate [periplasm] + H2O [cytosol] -> ADP [cytosol] + Glycerol 2-phosphate [cytosol] + H+ [cytosol] + Phosphate [cytosol]
   Genes: E2348C_RS19810 and E2348C_RS19815 and ugpC [E2348C_RS19800] and E2348C_RS19805
   Rhea 34761, 34759; MetaNetX MNXR100318

145. Na+/glutamate symport (periplasm)
   L-Glutamate [periplasm] + Sodium [periplasm] -> L-Glutamate [cytosol] + Sodium [cytosol]
   Genes: E2348C_RS21000
   Rhea 29034, 29033; MetaNetX MNXR100285

146. Glyceraldehyde facilitated diffusion (periplasm)
   D-Glyceraldehyde [periplasm] <-> D-Glyceraldehyde [cytosol]
   Genes: E2348C_RS22730
   MetaNetX MNXR100311

147. D-glucose transport via PEP:Pyr PTS (periplasm)
   D-Glucose [periplasm] + Phosphoenolpyruvate [cytosol] -> D-Glucose 6-phosphate [cytosol] + Pyruvate [cytosol]
   Genes: (E2348C_RS13975 and E2348C_RS09125 and E2348C_RS13965 and E2348C_RS13970) or (E2348C_RS13975 and E2348C_RS06360 and E2348C_RS13965 and E2348C_RS13970) or (E2348C_RS10370 and E2348C_RS10375 and E2348C_RS10380 and E2348C_RS13965 and E2348C_RS13970)
   MetaNetX MNXR100237

148. L-glutamine transport via ABC system (periplasm), EC 3.6.3.21
   ATP [cytosol] + L-Glutamine [periplasm] + H2O [cytosol] -> ADP [cytosol] + L-Glutamine [cytosol] + H+ [cytosol] + Phosphate [cytosol]
   Genes: E2348C_RS04080 and E2348C_RS04075 and glnQ [E2348C_RS04070]
   Rhea 29895, 29897; MetaNetX MNXR100258

149. Guanine transport in via proton symport (periplasm)
   Guanine [periplasm] + H+ [periplasm] -> Guanine [cytosol] + H+ [cytosol]
   Genes: E2348C_RS21005
   MetaNetX MNXR100466

150. Guanine transport via diffusion (periplasm)
   Guanine [periplasm] <-> Guanine [cytosol]
   MetaNetX MNXR100465

151. Guanosine transport in via proton symport (periplasm)
   Guanosine [periplasm] + H+ [periplasm] -> Guanosine [cytosol] + H+ [cytosol]
   Genes: E2348C_RS17245
   MetaNetX MNXR100434

152. Hexanoate transport via proton symport, reversible (periplasm)
   H+ [periplasm] + Hexanoate (n-C6:0) [periplasm] <-> H+ [cytosol] + Hexanoate (n-C6:0) [cytosol]
   Genes: E2348C_RS12700
   MetaNetX MNXR100622

153. L-histidine reversible transport via proton symport (periplasm)
   H+ [periplasm] + L-Histidine [periplasm] <-> H+ [cytosol] + L-Histidine [cytosol]
   Genes: E2348C_RS00595
   Rhea 37049, 37050; MetaNetX MNXR100645

154. H2s transport (periplasm)
   Hydrogen sulfide [cytosol] -> Hydrogen sulfide [periplasm]
   Genes: none (spontaneous)
   MetaNetX MNXR100494

155. Hypoxanthine transport (periplasm)
   Hypoxanthine [periplasm] <-> Hypoxanthine [cytosol]
   MetaNetX MNXR100749

156. Hydrogen transport diffusion (periplasm)
   Hydrogen [periplasm] <-> Hydrogen [cytosol]
   Genes: none (spontaneous)
   MetaNetX MNXR100495

157. D-galactose transport via ABC system (periplasm), EC 3.6.3.17
   ATP [cytosol] + D-Galactose [periplasm] + H2O [cytosol] -> ADP [cytosol] + D-Galactose [cytosol] + H+ [cytosol] + Phosphate [cytosol]
   Genes: (E2348C_RS12280 and E2348C_RS12285 and E2348C_RS12275) or (E2348C_RS24530 and E2348C_RS24515 and E2348C_RS24520 and E2348C_RS24525)
   MetaNetX MNXR100023

158. Galactitol transport via PEP:Pyr PTS (periplasm)
   Galactitol [periplasm] + Phosphoenolpyruvate [cytosol] -> Galactitol 1-phosphate [cytosol] + Pyruvate [cytosol]
   Genes: E2348C_RS11990 and E2348C_RS11985 and E2348C_RS11980 and E2348C_RS13965 and E2348C_RS13970
   MetaNetX MNXR100018

159. L-histidine transport via ABC system (periplasm), EC 3.6.3.21
   ATP [cytosol] + H2O [cytosol] + L-Histidine [periplasm] -> ADP [cytosol] + H+ [cytosol] + L-Histidine [cytosol] + Phosphate [cytosol]
   Genes: E2348C_RS13120 and E2348C_RS13110 and E2348C_RS13105 and E2348C_RS13115
   Rhea 29893, 29894; MetaNetX MNXR100644

160. D-galactonate transport via proton symport (periplasm)
   D-Galactonate [periplasm] + H+ [periplasm] -> D-Galactonate [cytosol] + H+ [cytosol]
   Genes: E2348C_RS21440
   Rhea 29836, 29838; MetaNetX MNXR99960

161. D-galacturonate transport via proton symport, reversible (periplasm)
   D-Galacturonate [periplasm] + H+ [periplasm] <-> D-Galacturonate [cytosol] + H+ [cytosol]
   Genes: E2348C_RS18175
   MetaNetX MNXR100020

162. L-homoserineserine efflux via proton symport
   H+ [periplasm] + L-Homoserine [cytosol] -> H+ [cytosol] + L-Homoserine [periplasm]
   Genes: E2348C_RS04095 or rhtB [E2348C_RS22135]
   Rhea 29004, 29003; MetaNetX MNXR100676

163. H2O transport via diffusion (periplasm)
   H2O [periplasm] <-> H2O [cytosol]
   Genes: E2348C_RS04635 (can also be spontaneous)
   Rhea 29668, 29669; MetaNetX MNXR98641

164. D-galactarte transport via proton symport, reversible (periplasm)
   D-Galactarate [periplasm] + H+ [periplasm] <-> D-Galactarate [cytosol] + H+ [cytosol]
   Genes: E2348C_RS16390 or E2348C_RS18315
   MetaNetX MNXR99962

165. Inosine transport in via proton symport (periplasm)
   H+ [periplasm] + Inosine [periplasm] -> H+ [cytosol] + Inosine [cytosol]
   Genes: E2348C_RS17245
   Rhea 29965, 29964; MetaNetX MNXR100850

166. Inosine transport in via proton symport (periplasm)
   H+ [periplasm] + Inosine [periplasm] <-> H+ [cytosol] + Inosine [cytosol]
   Genes: E2348C_RS13915
   Rhea 29965, 29964; MetaNetX MNXR100850

167. L-isoleucine transport via ABC system (periplasm)
   ATP [cytosol] + H2O [cytosol] + L-Isoleucine [periplasm] -> ADP [cytosol] + H+ [cytosol] + L-Isoleucine [cytosol] + Phosphate [cytosol]
   Genes: livF [E2348C_RS19825] and E2348C_RS19830 and E2348C_RS19840 and E2348C_RS19860 and E2348C_RS19835
   Rhea 29820, 29819; MetaNetX MNXR100821

168. L-isoleucine reversible transport via proton symport (periplasm)
   H+ [periplasm] + L-Isoleucine [periplasm] <-> H+ [cytosol] + L-Isoleucine [cytosol]
   Genes: E2348C_RS01770
   MetaNetX MNXR100822

169. Isethionate transport via ABC system (periplasm)
   ATP [cytosol] + H2O [cytosol] + Isethionic acid [periplasm] -> ADP [cytosol] + H+ [cytosol] + Isethionic acid [cytosol] + Phosphate [cytosol]
   Genes: (E2348C_RS01605 and tauB [E2348C_RS01610] and E2348C_RS01615) or (E2348C_RS04935 and E2348C_RS04920 and ssuC [E2348C_RS04925])
   MetaNetX MNXR100880

170. KDO(2)-lipid IV A transport via ABC system (periplasm)
   ATP [cytosol] + H2O [cytosol] + KDO(2)-lipid IV(A) [cytosol] -> ADP [cytosol] + H+ [cytosol] + KDO(2)-lipid IV(A) [periplasm] + Phosphate [cytosol]
   Genes: E2348C_RS04820
   Rhea 35248, 35249; MetaNetX MNXR100899

171. Lipoate transport via proton symport (periplasm)
   H+ [periplasm] + Lipoate [periplasm] -> H+ [cytosol] + Lipoate [cytosol]
   MetaNetX MNXR101091

172. L-lactate reversible transport via proton symport (periplasm)
   H+ [periplasm] + L-Lactate [periplasm] <-> H+ [cytosol] + L-Lactate [cytosol]
   Genes: E2348C_RS17470
   Rhea 29418, 29415; MetaNetX MNXR101277

173. L-leucine reversible transport via proton symport (periplasm)
   H+ [periplasm] + L-Leucine [periplasm] <-> H+ [cytosol] + L-Leucine [cytosol]
   Genes: E2348C_RS01770
   MetaNetX MNXR101055

174. D-galactose transport in via proton symport (periplasm)
   D-Galactose [periplasm] + H+ [periplasm] -> D-Galactose [cytosol] + H+ [cytosol]
   Genes: E2348C_RS17135
   Rhea 29019, 29022; MetaNetX MNXR100026

175. L-leucine transport via ABC system (periplasm)
   ATP [cytosol] + H2O [cytosol] + L-Leucine [periplasm] -> ADP [cytosol] + H+ [cytosol] + L-Leucine [cytosol] + Phosphate [cytosol]
   Genes: (livF [E2348C_RS19825] and E2348C_RS19830 and E2348C_RS19840 and E2348C_RS19860 and E2348C_RS19835) or (livF [E2348C_RS19825] and E2348C_RS19830 and E2348C_RS19840 and E2348C_RS19845 and E2348C_RS19835)
   Rhea 29810, 29808; MetaNetX MNXR101054

176. L-alanyl-D-glutamate transport in via proton symport (periplasm)
   L-alanine-D-glutamate [periplasm] + H+ [periplasm] -> L-alanine-D-glutamate [cytosol] + H+ [cytosol]
   Genes: E2348C_RS09205 or E2348C_RS20030 or E2348C_RS23990 or E2348C_RS03140
   Rhea 35123, 35126; MetaNetX MNXR101004

177. L-alanyl-L-glutamate transport in via proton symport (periplasm)
   L-alanine-L-glutamate [periplasm] + H+ [periplasm] -> L-alanine-L-glutamate [cytosol] + H+ [cytosol]
   Genes: E2348C_RS09205 or E2348C_RS20030 or E2348C_RS23990 or E2348C_RS03140
   Rhea 35131, 35132; MetaNetX MNXR101006

178. Indole transport via proton symport, reversible (periplasm)
   H+ [periplasm] + Indole [periplasm] <-> H+ [cytosol] + Indole [cytosol]
   Genes: E2348C_RS18465
   Rhea 29228, 29227; MetaNetX MNXR100835

179. Na+/myo-inositol symporter (periplasm)
   Myo-Inositol [periplasm] + Sodium [periplasm] -> Myo-Inositol [cytosol] + Sodium [cytosol]
   Genes: E2348C_RS21395
   MetaNetX MNXR100840

180. D-Malate transport via proton symport (2 H) (periplasm)
   2 H+ [periplasm] + D-Malate [periplasm] -> 2 H+ [cytosol] + D-Malate [cytosol]
   Genes: E2348C_RS20235
   Rhea 28715, 28716; MetaNetX MNXR101340

181. D-mannose transport via PEP:Pyr PTS (periplasm)
   D-Mannose [periplasm] + Phosphoenolpyruvate [cytosol] -> D-Mannose 6-phosphate [cytosol] + Pyruvate [cytosol]
   Genes: E2348C_RS10370 and E2348C_RS10375 and E2348C_RS10380 and E2348C_RS13965 and E2348C_RS13970
   MetaNetX MNXR101401

182. Mannose-6-phosphate transport via phosphate antiport (periplasm)
   D-Mannose 6-phosphate [periplasm] + 2 Phosphate [cytosol] -> D-Mannose 6-phosphate [cytosol] + 2 Phosphate [periplasm]
   Genes: E2348C_RS21335
   MetaNetX MNXR101384

183. Melibiose transport in via antiport (periplasm)
   H+ [periplasm] + Melibiose [cytosol] -> H+ [cytosol] + Melibiose [periplasm]
   Genes: E2348C_RS08835
   MetaNetX MNXR138588

184. Methanol reversible transport via diffusion (periplasm)
   Methanol [periplasm] <-> Methanol [cytosol]
   Genes: none (spontaneous)
   Rhea 34873, 34872; MetaNetX MNXR101464

185. Maltohexaose transport via ABC system (periplasm)
   ATP [cytosol] + H2O [cytosol] + Maltohexaose [periplasm] -> ADP [cytosol] + H+ [cytosol] + Maltohexaose [cytosol] + Phosphate [cytosol]
   Genes: E2348C_RS23420 and malF [E2348C_RS23415] and malG [E2348C_RS23410] and E2348C_RS23430
   MetaNetX MNXR101353

186. Maltopentaose transport via ABC system (periplasm)
   ATP [cytosol] + H2O [cytosol] + Maltopentaose [periplasm] -> ADP [cytosol] + H+ [cytosol] + Maltopentaose [cytosol] + Phosphate [cytosol]
   Genes: E2348C_RS23420 and malF [E2348C_RS23415] and malG [E2348C_RS23410] and E2348C_RS23430
   MetaNetX MNXR101355

187. Maltotriose transport via ABC system (periplasm), EC 3.6.3
   ATP [cytosol] + H2O [cytosol] + Maltotriose [periplasm] -> ADP [cytosol] + H+ [cytosol] + Maltotriose [cytosol] + Phosphate [cytosol]
   Genes: E2348C_RS23420 and malF [E2348C_RS23415] and malG [E2348C_RS23410] and E2348C_RS23430
   MetaNetX MNXR101358

188. L-methionine S-oxide transport via ABC system (periplasm)
   ATP [cytosol] + H2O [cytosol] + L-Methionine Sulfoxide [periplasm] -> ADP [cytosol] + H+ [cytosol] + L-Methionine Sulfoxide [cytosol] + Phosphate [cytosol]
   MetaNetX MNXR101482

189. L-methionine R-oxide transport via ABC system (periplasm)
   ATP [cytosol] + H2O [cytosol] + L-methionine-R-sulfoxide [periplasm] -> ADP [cytosol] + H+ [cytosol] + L-methionine-R-sulfoxide [cytosol] + Phosphate [cytosol]
   MetaNetX MNXR138592

190. Maltotetraose transport via ABC system (periplasm), EC 3.6.3
   ATP [cytosol] + H2O [cytosol] + Maltotetraose [periplasm] -> ADP [cytosol] + H+ [cytosol] + Maltotetraose [cytosol] + Phosphate [cytosol]
   Genes: E2348C_RS23420 and malF [E2348C_RS23415] and malG [E2348C_RS23410] and E2348C_RS23430
   MetaNetX MNXR101360

191. Maltose transport via PEP:Pyr PTS (periplasm)
   Maltose [periplasm] + Phosphoenolpyruvate [cytosol] -> Maltose 6'-phosphate [cytosol] + Pyruvate [cytosol]
   Genes: E2348C_RS13975 and E2348C_RS09125 and E2348C_RS13965 and E2348C_RS13970
   MetaNetX MNXR101363

192. D-methionine transport via ABC system (periplasm)
   ATP [cytosol] + H2O [cytosol] + D-Methionine [periplasm] -> ADP [cytosol] + H+ [cytosol] + D-Methionine [cytosol] + Phosphate [cytosol]
   Genes: E2348C_RS01050 and E2348C_RS01055 and metQ [E2348C_RS01045]
   Rhea 29770, 29767; MetaNetX MNXR101472

193. L-methionine transport via ABC system (periplasm)
   ATP [cytosol] + H2O [cytosol] + L-Methionine [periplasm] -> ADP [cytosol] + H+ [cytosol] + L-Methionine [cytosol] + Phosphate [cytosol]
   Genes: E2348C_RS01050 and E2348C_RS01055 and metQ [E2348C_RS01045]
   Rhea 29780, 29779; MetaNetX MNXR101489

194. Nicotinic acid uptake (periplasm)
   Nicotinate [periplasm] -> Nicotinate [cytosol]
   MetaNetX MNXR101808

195. Methanesulfonate transport via ABC system (periplasm)
   ATP [cytosol] + H2O [cytosol] + Methanesulfonate [periplasm] -> ADP [cytosol] + H+ [cytosol] + Methanesulfonate [cytosol] + Phosphate [cytosol]
   Genes: E2348C_RS04935 and E2348C_RS04920 and ssuC [E2348C_RS04925]
   MetaNetX MNXR101741

196. Manganese (Mn+2) transport in via proton symport (periplasm)
   H+ [periplasm] + Manganese [periplasm] -> H+ [cytosol] + Manganese [cytosol]
   Genes: E2348C_RS13845
   Rhea 29007, 29010; MetaNetX MNXR101681

197. NMN permease (periplasm)
   NMN [periplasm] -> NMN [cytosol]
   Genes: E2348C_RS03370
   Rhea 28485, 28483; MetaNetX MNXR101972

198. NMN transport via NMN glycohydrolase (periplasm), EC 3.2.2.14
   H2O [cytosol] + NMN [periplasm] -> H+ [cytosol] + Nicotinamide [cytosol] + Alpha-D-Ribose 5-phosphate [cytosol]
   MetaNetX MNXR101974

199. Mannitol transport via PEP:Pyr PTS (periplasm)
   D-Mannitol [periplasm] + Phosphoenolpyruvate [cytosol] -> D-Mannitol 1-phosphate [cytosol] + Pyruvate [cytosol]
   Genes: E2348C_RS20635 and E2348C_RS13965 and E2348C_RS13970
   MetaNetX MNXR101677

200. Phosphatidate transport via ABC system (n-C12:0, periplasm)
   ATP [cytosol] + H2O [cytosol] + 1,2-didodecanoyl-sn-glycerol 3-phosphate [cytosol] -> ADP [cytosol] + H+ [cytosol] + 1,2-didodecanoyl-sn-glycerol 3-phosphate [periplasm] + Phosphate [cytosol]
   Genes: E2348C_RS04820
   MetaNetX MNXR102304

201. Phosphatidate transport via ABC system (n-C14:0, periplasm)
   ATP [cytosol] + H2O [cytosol] + 1,2-ditetradecanoyl-sn-glycerol 3-phosphate [cytosol] -> ADP [cytosol] + H+ [cytosol] + 1,2-ditetradecanoyl-sn-glycerol 3-phosphate [periplasm] + Phosphate [cytosol]
   Genes: E2348C_RS04820
   MetaNetX MNXR102305

202. Phenylacetaldehyde reversible transport via proton symport (periplasm)
   H+ [periplasm] + Phenylacetaldehyde [periplasm] <-> H+ [cytosol] + Phenylacetaldehyde [cytosol]
   MetaNetX MNXR102313

203. Orotate transport via proton symport (2 H) (periplasm)
   2 H+ [periplasm] + Orotate [periplasm] -> 2 H+ [cytosol] + Orotate [cytosol]
   Genes: E2348C_RS20235
   Rhea 29349, 29348; MetaNetX MNXR102229

204. Phosphatidate transport via ABC system (n-C14:1, periplasm)
   ATP [cytosol] + H2O [cytosol] + 1,2-ditetradec-7-enoyl-sn-glycerol 3-phosphate [cytosol] -> ADP [cytosol] + H+ [cytosol] + 1,2-ditetradec-7-enoyl-sn-glycerol 3-phosphate [periplasm] + Phosphate [cytosol]
   Genes: E2348C_RS04820
   MetaNetX MNXR102306

205. Phosphatidate transport via ABC system (n-C16:0, periplasm)
   ATP [cytosol] + H2O [cytosol] + 1,2-dihexadecanoyl-sn-glycerol 3-phosphate [cytosol] -> ADP [cytosol] + H+ [cytosol] + 1,2-dihexadecanoyl-sn-glycerol 3-phosphate [periplasm] + Phosphate [cytosol]
   Genes: E2348C_RS04820
   MetaNetX MNXR102307

206. Phosphatidate transport via ABC system (n-C16:1, periplasm)
   ATP [cytosol] + H2O [cytosol] + 1,2-dihexadec-9-enoyl-sn-glycerol 3-phosphate [cytosol] -> ADP [cytosol] + H+ [cytosol] + 1,2-dihexadec-9-enoyl-sn-glycerol 3-phosphate [periplasm] + Phosphate [cytosol]
   Genes: E2348C_RS04820
   MetaNetX MNXR102308

207. Phosphatidate transport via ABC system (n-C18:0, periplasm)
   ATP [cytosol] + H2O [cytosol] + 1,2-dioctadecanoyl-sn-glycerol 3-phosphate [cytosol] -> ADP [cytosol] + H+ [cytosol] + 1,2-dioctadecanoyl-sn-glycerol 3-phosphate [periplasm] + Phosphate [cytosol]
   Genes: E2348C_RS04820
   MetaNetX MNXR102309

208. Phosphatidate transport via ABC system (n-C18:1, periplasm)
   ATP [cytosol] + H2O [cytosol] + 1,2-dioctadec-11-enoyl-sn-glycerol 3-phosphate [cytosol] -> ADP [cytosol] + H+ [cytosol] + 1,2-dioctadec-11-enoyl-sn-glycerol 3-phosphate [periplasm] + Phosphate [cytosol]
   Genes: E2348C_RS04820
   MetaNetX MNXR102310

209. Phosphatidylethanolamine transport via ABC system (n-C12:0, periplasm)
   ATP [cytosol] + H2O [cytosol] + Phosphatidylethanolamine (didodecanoyl, n-C12:0) [cytosol] -> ADP [cytosol] + H+ [cytosol] + Phosphatidylethanolamine (didodecanoyl, n-C12:0) [periplasm] + Phosphate [cytosol]
   Genes: E2348C_RS04820
   MetaNetX MNXR102441

210. Phosphatidylethanolamine transport via ABC system (n-C14:0, periplasm)
   ATP [cytosol] + H2O [cytosol] + Phosphatidylethanolamine (ditetradecanoyl, n-C14:0) [cytosol] -> ADP [cytosol] + H+ [cytosol] + Phosphatidylethanolamine (ditetradecanoyl, n-C14:0) [periplasm] + Phosphate [cytosol]
   Genes: E2348C_RS04820
   MetaNetX MNXR102442

211. Phosphatidylethanolamine transport via ABC system (n-C14:1, periplasm)
   ATP [cytosol] + H2O [cytosol] + Phosphatidylethanolamine (ditetradec-7-enoyl, n-C14:1) [cytosol] -> ADP [cytosol] + H+ [cytosol] + Phosphatidylethanolamine (ditetradec-7-enoyl, n-C14:1) [periplasm] + Phosphate [cytosol]
   Genes: E2348C_RS04820
   MetaNetX MNXR102443

212. Phosphatidylethanolamine transport via ABC system (n-C16:0, periplasm)
   ATP [cytosol] + H2O [cytosol] + Phosphatidylethanolamine (dihexadecanoyl, n-C16:0) [cytosol] -> ADP [cytosol] + H+ [cytosol] + Phosphatidylethanolamine (dihexadecanoyl, n-C16:0) [periplasm] + Phosphate [cytosol]
   Genes: E2348C_RS04820
   MetaNetX MNXR102444

Subsystem: Transport, Inner Membrane